C1x-C2x:*-*:C1y+C1z-C1y+C2y; C1z-C2y:O1a-*:C1b+C1x+C1x-C1b+C1x+C2x
KEGG reaction class RC02418 (atom-type changes at the reaction centre, the different atoms and the matched atoms)

Substrate-product pairs
  Vinblastine / 3',4'-Anhydrovinblastine

Reactions
  3',4'-Anhydrovinblastine <=> Vinblastine (R05859)

Pathways
  Indole alkaloid biosynthesis (rn00901)
  Metabolic pathways (rn01100)
  Biosynthesis of secondary metabolites (rn01110)
